Activation of RHO1 by FZ:DSH complex

Organism: Drosophila melanogaster
Source: Reactome R-DME-350368

Parent pathway: RHO1 signalling

Spatzle (SPZ) dimer binding leads to Toll (TL) receptor homodimerisation and activation.
References, PMID: 17563758, 17574020

Steps, following the curated links (steps without a link are placed after those that make their inputs):

(1) DSH binds to DAAM
Dishevelled Associated Activator of Morphogenesis (DAAM) is autoinhibited by intramolecular interactions between its GBD and DAD domains. Dishevelled (DSH) binds to the DAD domain of DAAM and disrupts the autoinhibitory interaction, thus activating DAAM.
Equation: DAAM [cytosol] + PK:VANG:STAN dimer:FZ:DSH:DGO [plasma membrane] -> PK:VANG:STAN dimer:FZ:DSH:DGO:DAAM [plasma membrane]
Where:
  PK:VANG:STAN dimer:FZ:DSH:DGO = complex of VANG, DSH, STAN dimer, FZ, PK, DGO
  STAN dimer = complex of 2 STAN
  PK:VANG:STAN dimer:FZ:DSH:DGO:DAAM = complex of VANG, DSH, STAN dimer, DAAM, FZ, PK, DGO
References, PMID: 16469972
Follows, from another pathway: DGO binds to DSH (in Formation and asymmetric localisation of transmembrane complexes)
Followed by: step 2

(2) RHO1:GTP binds to activated DAAM
Activated Rho GTPase (RHO1:GTP) binds to activated Dishevelled Associated Activator of Morphogenesis (DAAM) complexed to Dishevelled (DSH). DAAM is a bridging factor between DSH and RHO1.
Equation: PK:VANG:STAN dimer:FZ:DSH:DGO:DAAM + RHO1:GTP -> PK:VANG:STAN dimer:FZ:DSH:DGO:DAAM:RHO1:GTP
Compartment: plasma membrane
Where:
  RHO1:GTP = complex of RHO1, GTP
  PK:VANG:STAN dimer:FZ:DSH:DGO:DAAM:RHO1:GTP = complex of VANG, DSH, STAN dimer, DAAM, FZ, RHO1:GTP, PK, DGO
References, PMID: 16469972
Follows, from another pathway: RHO1:GTP complex dissociates from RHOGEF2 (in RHO1 GTPase cycle)

(3) ROK binds to activated RHO1:GTP
Rho-kinase (ROK) aka Drok binds to activated Rho GTPase (RHO1:GTP) and is itself activated. The conserved Rho-binding site in ROK is the area of interaction.
Equation: PK:VANG:STAN dimer:FZ:DSH:DGO:DAAM:RHO1:GTP [plasma membrane] + ROK [cytosol] -> PK:VANG:STAN dimer:FZ:DSH:DGO:DAAM:RHO1:GTP:ROK [plasma membrane]
Where:
  PK:VANG:STAN dimer:FZ:DSH:DGO:DAAM:RHO1:GTP:ROK = complex of VANG, DSH, STAN dimer, DAAM, ROK, FZ, RHO1:GTP, PK, DGO
References, PMID: 10570971, 11301004
Leads on, in another pathway, to: ROK phosphorylates MBS (in Activation of non-muscle Myosin II); ROK phosphorylates SQH (in Activation of non-muscle Myosin II)

Participating genes (9): DAAM, Rho1, Rok, Vang, dgo, dsh, fz, pk, stan